Wasp Venoms
Canis lupus familiaris, Comparative Toxicogenomics Database, MeSH D014862

Wasp Venoms results in increased secretion of protein:
- HEXB (PMID 21671308)

Interactions in context:
- ganglioside, GD1a inhibits the reaction [Wasp Venoms results in increased activity of and affects the localization of GNAQ protein] (PMID 21671308)
- trisialoganglioside GT1 inhibits the reaction [Wasp Venoms results in increased activity of and affects the localization of GNAQ protein] (PMID 21671308)
- G(M1) Ganglioside inhibits the reaction [Wasp Venoms results in increased secretion of HEXB protein] (PMID 21671308)
